1,5-anhydro-D-fructose degradation: steps and enzymes across species

Class: Carbohydrate metabolism. Curated in 1 organisms.

Members:
- Aldos-2-ulose dehydratase (EC 4.2.1.110), 1 protein: 1,5-anhydro-D-fructose = microthecin + H2O; 1,5-anhydro-D-fructose = ascopyrone M + H2O; ascopyrone M = microthecin; 2-dehydro-D-glucose = cortalcerone + H2O
